Organism: Aeromonas salmonicida (strain A449)

Member: Undecaprenyl phosphate-alpha-4-amino-4-deoxy-L-arabinose arabinosyl transferase, gene arnT (ASA_3311), UniProt A4SQX1, EC 2.4.2.43
  4-amino-4-deoxy-alpha-L-arabinopyranosyl di-trans,octa-cis-undecaprenyl phosphate + lipid IVA = lipid IIA + di-trans,octa-cis-undecaprenyl phosphate.
  Location: Cell inner membrane; Multi-pass membrane protein
  Function: Catalyzes the transfer of the L-Ara4N moiety of the glycolipid undecaprenyl phosphate-alpha-L-Ara4N to lipid A. The modified arabinose is attached to lipid A and is required for resistance to polymyxin and cationic antimicrobial peptides.
  Evidence for the pathway: by sequence model

Pathway: 4-amino-4-deoxy-beta-L-arabinose-lipid A biosynthesis (lipopolysaccharide metabolism) in Aeromonas salmonicida (strain A449).
